A KEGG ortholog group

[Pathways]
- Calcium signaling pathway (map04020)
- Neuroactive ligand-receptor interaction (map04080)
- Complement and coagulation cascades (map04610)
- Inflammatory mediator regulation of TRP channels (map04750)
- Regulation of actin cytoskeleton (map04810)
- Pathways in cancer (map05200)

[Functional classification]
- KEGG Orthology (KO) > Brite Hierarchies > Protein families: signaling and cellular processes > G protein-coupled receptors
- G protein-coupled receptors > Rhodopsin family > Peptide > Bradykinin

Name of this ortholog: bradykinin receptor B1
KEGG ortholog K03915
Symbol: BDKRB1

[Genes in model organisms]
- Homo sapiens (human): BDKRB1
- Mus musculus (house mouse): Bdkrb1
- Rattus norvegicus (rat): Bdkrb1

[Cross-references]
- GO: 0004947

[References]
- Jones C et al. Molecular characterisation of cloned bradykinin B1 receptors from rat and human. Eur J Pharmacol 374:423-33 (1999) PMID:10422787
